chromosome partitioning protein Soj (soj, PA5563)

Organism: Pseudomonas aeruginosa PAO1
Location: Cytoplasmic Membrane
General function: FtsZ-dependent cytokinesis

Gene Ontology
Process: FtsZ-dependent cytokinesis